SAR1 (SGD:S000006139)
GO-CAM causal activity model. Organism: Saccharomyces cerevisiae S288C.

Annotated activities:
- SAR1 has GTPase activity [PMID 9756629]
- SAR1 acts in nuclear envelope organization [PMID 31406088]
- SAR1 acts in membrane organization (occurs in mitochondria-associated endoplasmic reticulum membrane contact site) [PMID 27101143]
- SAR1 acts in COPII vesicle coat assembly [PMID 15665868]
- SAR1 acts in mitochondrial membrane organization [PMID 27101143]
- SAR1 acts in mitochondrial fission [PMID 27101143]
- SAR1 acts in vesicle organization [PMID 16122427]
Other statements:
- SAR1 (located in endoplasmic reticulum exit site) [PMID 22675024]
- SAR1 (located in mitochondria-associated endoplasmic reticulum membrane contact site) [PMID 27101143]
- SAR1 (part of COPII vesicle coat) [PMID 8004676]